# NrfR - Bacteroidaceae

Organism: Bacteroidaceae
Source: RegPrecise 3
Regulator type: Transcription factor
Regulation mode: activator
Genomes: Bacteroides thetaiotaomicron VPI-5482 (5 genes); Bacteroides fragilis NCTC 9343 (6 genes); Bacteroides ovatus ATCC 8483 (5 genes); Bacteroides uniformis ATCC 8492 (5 genes); Bacteroides plebeius DSM 17135 (5 genes); Bacteroides cellulosilyticus DSM 14838 (3 genes)
Most common sites: GGTGTAATAGTTATTACACC, AATGTAATCTGGATTACATC, GGTGTAATAGATATTACACC, AATGTAATCATGATTACACT, GGTGTCATATTTATTACACC, GATGTAATCATTATTACACT

Regulated gene orthologs, most conserved first:
- nrfH (Cytochrome c nitrite reductase, small subunit NrfH): 6 of 6 genomes (BT1418, BF0360, BACOVA_00831, BACUNI_04432, BACPLE_01440, BACCELL_02840)
- nrfA (Cytochrome c552 precursor (EC 1.7.2.2)): 6 of 6 genomes (BT1417, BF0361, BACOVA_00830, BACUNI_04431, BACPLE_01441, BACCELL_02841)
- nrfI (Cytochrome c biogenesis protein): 6 of 6 genomes (BT1416, BF0362, BACOVA_00829, BACUNI_04430, BACPLE_01442, BACCELL_02842)
- nrfE (Cytochrome c biogenesis protein): 5 of 6 genomes (BT1415, BF0363, BACOVA_00828, BACUNI_04429, BACPLE_01443)
- nrfP (Predicted porin, associated with nitrate respiration): 5 of 6 genomes (BT1414, BF0364, BACOVA_00827, BACUNI_04428, BACPLE_01444)
- nrfR (Predicted transcriptional regulator of nitrite reductase, Crp family): 1 of 6 genomes (BF0365)

Biological process: Nitrate and nitrite respiration
Effector: Nitrite
Regulator family: CRP
